# Tidembersat (USAN/INN)
KEGG drug D06141

[Properties]
  Formula: C20H19F2NO4
  Exact mass: 375.1282
  Mol weight: 375.36

[Efficacy]
  Antimigraine

[Cross-references]
  CAS: 175013-73-7
  PubChem: 47207799
  LigandBox: D06141
